# scu, scully (Drosophila melanogaster)

Lipid-related gene in the LIPID MAPS Proteome Database (LMP009041). Gene ID 32789. UniProt O18404, D5A7S2.

Synonyms: 17beta-HSD10; CG7113; Dmel\CG7113; HL-X; HLII; l(1)16Fd; l(1)17Ad; Scu
Map Location: 16F6-16F6
Similarity: Belongs to the short-chain dehydrogenases/reductases (SDR) family.
GO function: 3-hydroxyacyl-CoA dehydrogenase activity (IEA); 7-beta-hydroxysteroid dehydrogenase (NADP+) activity (IEA); acetoacetyl-CoA reductase activity (IEA); estradiol 17-beta-dehydrogenase activity (IEA); testosterone dehydrogenase (NAD+) activity (IEA)
Domains: Glucose/ribitol dehydrogenase; NAD(P)-binding domain; Short-chain dehydrogenase/reductase SDR; Short-chain dehydrogenase/reductase, conserved site